AhR activation in the liver leading to Subsequent Adverse Neurodevelopmental Outcomes in Mammals
Adverse outcome pathway 458, AOP-Wiki. Short name: AhR activation in the liver leading to Adverse Neurodevelopmental Outcomes in Mammals

Abstract:
Polychlorinated biphenyls (PCBs) and dioxins are environmental contaminatants whose prenatal exposure in humans and exposure in breast milk is correlated to a specific set of mental impairments (Boucher et al. 2009, Boersma and Lanting 2000, Koopman-Esseboom et al. 1996). What the main mechanism(s) of causing these delays for the various PCBs and dioxins is unclear, but studies in rodents regarding 2,3,7,8 tetrachlorodibenzo-p-dioxin (TCDD) and "dioxin-like" PCBs like PCB-126 that it could be caused by lowering maternal and subsequently foetal thyroxine (T4) levels in the brain.
This AOP summarises the findings that chemicals that are AhR receptor agonists can reduce T4 levels in the plasma in rodents and possibly humans and lead to brain changes in neonates, via activation of liver enzymes that increase the metabolism of T4.
This AOP was created in order to collate and summarise information around the reduction of T4 levels in the plasma by endocrine disruptors, distinct from the reduction of binding to plasma proteins or interfering with thyroid hormone secretion. A short summary:
- Chemical activates AhR
- UGT activity in the liver increases
- More T4 is metabolised and reduces plasma T4 levels
- Adverse outcomes (such as cognitive impairment)
The problem is that AhR agonists TCDD and dioxin-like PCBs (PCB-126, PCB-169) have multiple effects on several organs as AhR receptor is present in these organs whose influence cannot be ruled out (complementary to AOP 459: AhR activation in the thyroid leading to Subsequent Adverse Neurodevelopmental Outcomes in Mammals) but its effect on the liver has been relatively well-characterised.
Also, one needs to understand that all AhR agonists do not produce toxic effects - some are found in vegetables, fruits and teas and are important for normal physiology. AhR -/- mice develop immune and liver defects (Quintana 2012). For the case of 2-(1'H-indole-3'-carbonyl)-thiazole-4-carboxylic acid methyl ester (ITE) which is a potent agonist of AhR in vitro and in vivo but does not cause toxic effects (Henry et al. 2006)

Events in order:
1. Molecular initiating event: Activation, AhR [molecular level]
2. Key event: Induction, Upregulation of glucuronyltransferase activity [molecular level]
3. Key event: Increased, Clearance of thyroxine from serum [tissue level]
4. Key event: Thyroxine (T4) in serum, Decreased [tissue level]
5. Key event: Thyroxine (T4) in neuronal tissue, Decreased [organ level]
6. Key event: Hippocampal gene expression, Altered [tissue level]
7. Key event: Hippocampal Physiology, Altered [tissue level]
8. Adverse outcome: Cognitive function, decreased [individual level]

Causal links:
- Activation, AhR -> Induction, Upregulation of glucuronyltransferase activity (adjacent, evidence high, quantitative understanding high)
- Induction, Upregulation of glucuronyltransferase activity -> Increased, Clearance of thyroxine from serum (adjacent, evidence high, quantitative understanding high)
- Increased, Clearance of thyroxine from serum -> Thyroxine (T4) in serum, Decreased (adjacent, evidence high, quantitative understanding high)
- Thyroxine (T4) in serum, Decreased -> Thyroxine (T4) in neuronal tissue, Decreased (adjacent, evidence high, quantitative understanding moderate)
- Thyroxine (T4) in neuronal tissue, Decreased -> Hippocampal gene expression, Altered (adjacent, evidence high, quantitative understanding moderate)
- Hippocampal gene expression, Altered -> Hippocampal Physiology, Altered (adjacent, evidence moderate, quantitative understanding low)
- Hippocampal Physiology, Altered -> Cognitive function, decreased (adjacent, evidence low, quantitative understanding low)
- Thyroxine (T4) in serum, Decreased -> Cognitive function, decreased (non-adjacent, evidence high, quantitative understanding high)

Prototypical stressors: 2,3,7,8-tetrachlorodibenzo-p-dioxin (TCDD); Polychlorinated biphenyl; PCB 126

Taxa (evidence): rat (high), mouse (high), Monkey (low), human (low)
Life stages: Embryo (moderate), Foetal (moderate), Birth to < 1 month (moderate)
Sex: Mixed (moderate)

Background:
This AOP was developed as part of the ScreenED project, which has received funding from the European Union’s Horizon 2020 research and innovation programme under grant agreement No 825745

Development strategy:
This AOP summarises the findings of Kohn et al. 1996 and other papers that corroborate its findings, whilst also summarising evidence of hippocampal and mental effects on rodents of TCDD and various PCBs, although their effects on the thyroid directly and other organs cannot be ruled out. Relevant publications were found by searching through PubMed for terms such as "AhR" "thyroxine" "TCDD" "T4".

Evidence for chemical initiation (Activation, AhR):
The AHR can be activated by several structurally diverse chemicals, but binds preferentially to planar halogenated aromatic hydrocarbons and polycyclic aromatic hydrocarbons. Dioxin-like compounds (DLCs), which include polychlorinated dibenzo-p-dioxins (PCDDs), polychlorinated dibenzofurans (PCDFs) and certain polychlorinated biphenyls (PCBs), are among the most potent AHR ligands[38]. Only a subset of PCDD, PCDF and PCB congeners has been shown to bind to the AHR and cause toxic effects to those elicited by TCDD. Until recently, TCDD was considered to be the most potent DLC in birds[39]; however, recent reports indicate that 2,3,4,7,8-pentachlorodibenzofuran (PeCDF) is more potent than TCDD in some species of birds.[40][13][41][21][42][43] When screened for their ability to induce aryl hydrocarbon hydroxylase (AHH) activity, dioxins with chlorine atoms at a minimum of three out of the four lateral ring positions, and with at least one non-chlorinated ring position are the most active[44]. Of the dioxin-like PCBs, non-ortho congeners are the most toxicologically active, while mono-ortho PCBs are generally less potent[45][9]. Chlorine substitution at ortho positions increases the energetic costs of assuming the coplanar conformation required for binding to the AHR [45]. Thus, a smaller proportion of mono-ortho PCB molecules are able to bind to the AHR and elicit toxic effects, resulting in reduced potency of these congeners. Other PCB congeners, such as di-ortho substituted PCBs, are very weak AHR agonists and do not likely contribute to dioxin-like effects [9].
- Contrary to studies of birds and mammals, even the most potent mono-ortho PCBs bind to AhRs of fishes with very low affinity, if at all (Abnet et al 1999; Doering et al 2014; 2015; Eisner et al 2016; Van den Berg et al 1998).
The role of the AHR in mediating the toxic effects of planar hydrophobic contaminants has been well studied, however the endogenous role of the AHR is less clear [1]. Some endogenous and natural substances, including prostaglandin PGG2 and the tryptophan derivatives indole-3-carbinol, 6-formylindolo[3,2-b]carbazole (FICZ) and kynurenic acid can bind to and activate the AHR. [6][46][47][48][49] The AHR is thought to have important endogenous roles in reproduction, liver and heart development, cardiovascular function, immune function and cell cycle regulation [50][38][51][52][53][54][46][55][56][57] and activation of the AHR by DLCs may therefore adversely affect these processes.

Regulatory relevance (Cognitive function, decreased):
A prime example of impairments in cognitive function as the adverse outcome for regulatory action is developmental lead exposure and IQ function in children (Bellinger, 2012). In addition, testing for the impact of chemical exposures on cognitive function, often including spatially-mediated behaviors, is an integral part of both EPA and OECD developmental neurotoxicity guidelines (USEPA, 1998; OECD, 2007).

Domain of applicability:
Domain of Applicability
- Chemicals: This AOP applies to a wide range of chemicals structures that activate AhR either in vivo or in vitro, but one needs to understand that not all AhR agonists do not produce toxic effects
- Sex: This AOP applies to males and females. Disruption of thyroid hormone regulation during foetal and early postnatal development, but the subsequent adverse impacts on nervous system development may differ and be more severe in males than females (Seo et al. 1999, Rice 1999).
- Life stages: The relevant life stages for this AOP are fetal and early postnatal ages during critical windows of nervous system development where thyroid hormones guide normal development of the brain. There are clear windows of developmental susceptibility and different brain regions show distinct ontogenetic profiles for TH requirements. Distinct phenotypes have been described in both humans and animal models for different periods of TH insufficiency. The influence of maternal thyroid status prior to onset of fetal thyroid function is an important consideration. This AOP does not apply to adult life states.
- Taxonomic: Based on the majority of the available evidence the taxonomic applicability domains of this AOP is mammals. Most evidence for this AOP has been gathered primarily from laboratory rodents and humans.

Essentiality of the key events:
Key Events | Direct evidence | Indirect evidence | No or contradictory evidence
MIE 18 | TCDD and various PCBs can be confirmed to be agonists of AhR from both the EROD (Petrulis et al. 1999) and CALUX assay (Murk et al. 1996) to estimate exposure and activation of the AhR-ARNT pathways. | |
KE 295 | TCDD – upregulation of UGT1A6 in mouse pups heterozygous for AhR +/- gene but not for AhR -/- gene whose mothers were administered 10 ug/kg TCDD on gestation day 12.5 (Nishimura et al. 2005) Induction of the UGT-1 gene in Holtzman rats (TCDD-sensitive strain) in pups whose mothers were given a single oral dose of 200 ng or 800 ng TCDD/kg on gestational day 15 (Nishimura et al. 2003) TCDD - liver UGT mRNA increased in female Sprague-Dawley rats compared to controls after a TCDD dose of 3.5 and 100 ng/kg/day for 31 weeks (Sewall et al. 1995) PCB-126 - increase in T4-glucuronide production in adult male SD rats compared to controls (Fisher et al. 2006) | |
KE 961 | TCDD - rats cleared more T4 via the biliary route (Bastomsky 1977) and more T4-glucuronide excreted (Bastomsky 1977, Henry and Gasiewicz 1987) | |
KE 281 | TCDD – reduction of serum T4 in pups heterozygous for AhR +/- gene but not for AhR -/- gene whose mothers were administered 10 ug/kg TCDD on gestation day 12.5 (Nishimura et al. 2005) Reduction in serum T4 in Holtzman rats (TCDD-sensitive strain) in pups whose mothers were given a single oral dose of 200 ng or 800 ng TCDD/kg on gestational day 15 (Nishimura et al. 2003) PCB-126: Pregnant albino rats received PCB 126 (20 or 40μg/kgb.wt.) by oral gavage from gestation day (GD) 1 to 20. Both administrations of PCB 126 elevated serum thyrotropin (TSH) concentration, and decreased free thyroxine (FT4) and free triiodothyronine (FT3) concentrations, resulting in a maternofetal hypothyroidism (Ahmed et al. 2018). Arochlor 1254 - SD rat dams were dosed daily with 0, 1, or 4 mg/kg A1254 from gestational day 6 (GD6) until they were sacrificed on GD16. A1254 significantly reduced circulating levels of triiodothyronine(T3) and thyroxine (T4) in pregnant rats (Gauger et al. 2004) TCDD - Marked dose-dependent reduction in T4 recorded in rats (Kohn et al. 1996, National Toxicology Program 2006) PCB-126 - reductions in serum T4 on acute (Fisher et al. 2006) and chronic administration of PCB-126 (National Toxicology Program 2006) | |
KE 280 | Several studies have demonstrated that fetal brain TH levels, previously decreased by maternal exposure to TH synthesis inhibitors or thyroidectomy, recovered following maternal supply of T4 (e.g., Calvo et al., 1990). However, there are no studies with direct infusion of T4 or T3 directly into brain. | The upregulation of deiodinase has been shown to compensate for some loss of neuronal T3 (Escobar-Morreale et al. 1995; Escobar-Morreale et al. 1997). Indirect evidence shows that T4 replacement that brings circulating T4 concentration back to physiological levels normal, leads to recovery of brain TH and prevents downstream effects including alterations in cell morphology, differentiation and function. | PCB-118 acted via the TH pathway in the rat foetus whilst PCB-126 did not and acted mainly via reducing maternal thyroid hormone levels (Fritsche et al. 2005, Gauger et al. 2004)
KE 759 | Hippocampal Gene Expression, Altered: It is well established specific genomic pathways underlie the progression of a number of neurodevelopmental processes in the hippocampus. There is some evidence from ex vivo studies that administration of growth factors will reverse the hippocampal dysplasia seen in Jacob/Nsfm knockout mice (Spilker et al., 2016). Less is known about the impact of hormone replacement on TH-responsive gene expression and the qualitative and quantitative relationships between altered TH-dependent gene expression in this brain region and altered hippocampal cytoarchitectural anatomy. | |
KE 758 | Hippocampal anatomy, altered: It is well accepted that normal hippocampal anatomy is critical for hippocampal physiological function, and that alterations in anatomy lead to altered neuronal activity in the hippocampus (Lee et al., 2015; Grant et al., 1992; Spilker et al., 2016). Hippocampal physiology, altered: It is a well-accepted assertion that hippocampal synaptic integrity and neuronal plasticity are essential for spatial information processing in animals and spatial and episodic memory in humans. However, other brain regions also can influence these complex behaviors. Limited data from studies in BDNF knockout animals demonstrate that deficits in hippocampal synaptic transmission and plasticity, and downstream behaviors can be rescued with recombinant BDNF (Aarse et al. 2016; Andero et al. 2014). The relative size of the IIP-MF in females and males. The IIP-MF was smaller in TCDD exposed female AhR+/- mice with respect to their genotype control group. (Powers et al. 2005) | Pregnant Sprague-Dawley rats were given a consecutive daily dose of TCDD (200 or 800 ng/day/kg) or an equivalent volume of vehicle by gavage on gestational days 8-14 as the prenatal TCDD exposure model. When the male pups grew to adults, morphology and number of neurons in the hippocampus CA1 region was not affected, although the activity of astrocytes in the same region was significantly reduced (Zhang et al. 2018) |
AO 402 | TCDD exposed female AhR+/- mice performed worse on the spatial water maze task than non exposed mice (Powers et al. 2005) Pregnant Sprague-Dawley rats were given a consecutive daily dose of TCDD (200 or 800 ng/day/kg) or an equivalent volume of vehicle by gavage on gestational days 8-14. The results of the behavioural tests showed that gestational TCDD exposure induced premature motor activity and earlier eyes-opening, but lead to serious deficits of spatial memory and learning ability in adult male offspring. (Zhang et al 2018) Monkeys exposed to TCDD perinatally exhibited retarded learning of shape reversals (Shantz and Bowman 1994) | Pregnant Long-Evans rats were dosed by gavage with TCDD or at a dose of 0, 200, or 800 ng/kg on gestational day 15, and the offspring was tested during adulthood. Paired-associate learning was found to be impaired in the 200 ng/kg TCDD group, but not in either group exposed to 800 ng/kg TCDD (Kakeyama et al. 2014) | Long-Evans dams dosed at 0, 0.25, or 1.0 ug/kg/day PCB-126 Monday to Friday beginning 5 weeks before and continuing through gestation and lactation. On the spatial delayed alternation task, there was no convincing evidence for impairment as a result of PCB exposure on adult male pups, as assessed by overall accuracy of performance and measures of perseverative and other types of inappropriate responding. (Rice 1999) Time-mated Sprague–Dawley rats were gavaged with either TCDD (0.1 ug/kg/day) or corn oil vehicle on gestation days 10–16. On day 80, both male and female TCDD-exposed grown-up pups showed a deficit in learning on the visual partial discrimination-reversal learning task, but TCDD-exposed male rats displayed a pronounced decrease in errors relative to control males in the Morris Water Maze task. There was no difference in the performance of TCDD exposed rats in the radial arm maze task. (Seo et al. 1999) Pregnant Sprague–Dawley rats (10 per dose) received either 0 or 0.1 ug/kg TCDD orally in corn oil from GD 10 to GD 16. One male and one female from each litter were tested beginning at 100 days of age. the results of the current study underscore the fact that (1) alterations in cognitive function observed following early TCDD exposure are very subtle and (2) under some conditions, learning is actually facilitated, rather than impaired, in TCDD-exposed animals. (Widholm et al. 2003) Monkeys exposed to TCDD perinatally showed a slight facilitation of learning on both delayed spatial alternation and spatial reversal learning tasks (Seegal and Schantz 1994)

Weight of evidence:
Biological plausibility
Biological plausibility refers to the structural or functional relationship between the key events based on our fundamental understanding of "normal biology".
In general, the biological plausibility and coherence linking AhR activation by PCBs and dioxins to decreases in circulating concentrations of THs is great. The biological plausibility of decreases in circulating concentrations of THs, to adverse impacts in the developing hippocampus and subsequent cognitive behaviors is very solid (AOP 42). The problem is the interaction with PCBs and dioxins directly with the foetal brain can act like thyroid hormones due to its similar shape to these compounds, and may compensate for the reduction of THs there. Some of the adverse effects have more in common with congenital hyperthyroidism than hypothyroidism e.g. that gestational TCDD exposure induced premature motor activity in neonatal rats and earlier eyes-opening (Zhang et al. 2018).
Concordance of dose-response relationships:
There are several studies that include correlative evidence between exposure to AhR agonists TCDD (Kohn et al. 1996, NTP 2006) and PCB-126 (NTP, 2006) to downstream KEs up until the reduction of T4 in the plasma (KE 281). Referring to the AOPs 42 and 54, there is ample evidence the reduction of plasma T4 correlates to neurological deficits. What is unclear is the effect of dioxin or dioxin-like PCB effects directly on the brain itself which can activate the TH receptors mitigate the effects of low T4 (Gauger et al. 2004, Fritsche et al. 2005, Kitamura et al. 2005, Zhang et al. 2018), so the dose concordance is still unproven due to this.
Temporal concordance among the key events and adverse effect:
There are two aspects of the temporal concordance of the key events in a developmental AOP. The first is the temporal concordance refers to the degree to which the data support the hypothesized sequence of the key events; i.e., the effect on KE1 is observed before the effect on KE2, which is observed before the effect on KE3, and so on. This translates to the temporal concordance of the AOP from AhR activation to decreased TH synthesis, reduced circulating TH concentrations, decreased nervous system TH, altered gene expression and anatomy in the hippocampus, and subsequent alterations in hippocampal physiology that result in decrements in cognition. The strength of the temporal concordance between these KEs varies from weak to strong. There is strong evidence for the early direct KEs from both empirical and modelling studies, and for many of the later KEs via the indirect KERs. The temporal concordance between AhR activation and TH synthesis is clearly evidenced by data from ex vivo and in vitro studies, as well as computational models (Kohn et al. 1996). Data supporting the temporal concordance for the later KEs, i.e., from serum TH to changes in hippocampal physiology are limited or lacking.
The second aspect of temporal concordance for developmental AOPs is evidenced by demonstrations for critical windows of development where key events are perturbed, for which the effects are permanent and found during early development and throughout adulthood. It is a well-recognized fact that there are critical developmental windows for disruption of serum THs that result in subsequent alterations in all downstream KEs including the AO cognitive function later in development and adulthood.
Consistency:
Uncertainties, inconsistencies, and data gaps:
There are several areas of uncertainty and data gaps in the current AOP, especially regarding the later KERs and AOs. The main uncertainty is that AhR agonists do not produce toxic effects and can’t be measured without in vivo testing. Also, hippocampal changes and effect on mental functions in mammals are hard to measure.

Known modulating factors:
Modulating Factor (MF) | Influence or Outcome | KER(s) involved
TCDD | May act as agonists to thyroid receptors in the brain to mitigate lower T4 levels (Seo et al. 1999, Widholm et al. 2003) | KER 761
PCB-118 | May act as agonists to thyroid receptors in the brain to mitigate lower T4 levels (Gauger et al. 2007) | KER 761

Quantitative considerations:
Assessment of quantitative understanding of the AOP:
Currently, there are quantitative models for the early KERs from AhR activation to serum hormone concentrations (Kohn et al. 1996), but none for later KERs. One could link the reduction of thyroid hormones to malformations in the brain, as in Hassan et al. (2017) quantitatively linked PTU-induced TH synthesis declines in the dam and the foetus to decrements in serum and brain TH concentrations to a structural malformation in the postnatal brain. At present, the overall quantitative understanding of the AOP is insufficient to directly link a measure of chemical potency as a TPO inhibitor to a quantitative prediction of effect on cognitive function (e.g., IQ in humans, learning deficits in rodents).

Potential applications:
To determine whether a particular compound can potentially cause this AO, one must find out first if the compound is a activator of UGT isoforms in the liver that can glucuronidate T4. It is not sufficient to see whether it has a positive outcome from the EROD or CALUX assays as they only measure CYP inhibition and AhR nuclear activation, respectively.
This could possibly done in hepatocyte cell lines or primary hepatocytes, but it is uncertain what level of activation would cause T4 levels to go sufficiently down in the brain in vivo to counteract that some AhR agonists can also activate thyroid hormone receptors in the brain and can mitigate the AO.

References:
Aarse J, Herlitze S, Manahan-Vaughan D. (2016).The requirement of BDNF for hippocampal synaptic plasticity is experience-dependent. Hippocampus. 26:739-51
Ahmed RG, El-Gareib AW, Shaker HM. Gestational 3,3',4,4',5-pentachlorobiphenyl (PCB 126) exposure disrupts fetoplacental unit: Fetal thyroid-cytokines dysfunction. Life Sci. 2018;192:213-220
Andero R, Choi DC, Ressler KJ. (2014). BDNF-TrkB receptor regulation of distributed adult neural plasticity, memory formation, and psychiatric disorders. Prog Mol Biol Transl Sci.122:169-92
Bastomsky CH. Enhanced thyroxine metabolism and high uptake goiters in rats after a single dose of 2,3,7,8-tetrachlorodibenzo-p-dioxin. Endocrinology. 1977;101(1):292-6
Boersma ER, Lanting CI. Environmental exposure to polychlorinated biphenyls (PCBs) and dioxins. Consequences for longterm neurological and cognitive development of the child lactation. Adv Exp Med Biol. 2000;478:271-87
Boucher O, Muckle G, Bastien CH. Prenatal exposure to polychlorinated biphenyls: a neuropsychologic analysis. Environ Health Perspect. 2009;117(1):7-16
Calvo R, Obregón MJ, Ruiz de Oña C, Escobar del Rey F, Morreale de Escobar G. Congenital hypothyroidism, as studied in rats. Crucial role of maternal thyroxine but not of 3,5,3'-triiodothyronine in the protection of the fetal brain. J Clin Invest. 1990;86(3):889-99
Escobar-Morreale HF, Obregón MJ, Escobar del Rey F, Morreale de Escobar G.Replacement therapy for hypothyroidism with thyroxine alone does not ensure euthyroidism in all tissues, as studied in thyroidectomized rats. J Clin Invest. 1995;96(6):2828-38.
Escobar-Morreale HF, Obregón MJ, Hernandez A, Escobar del Rey F, Morreale de Escobar G. (1997). Regulation of iodothyronine deiodinase activity as studied in thyroidectomized rats infused with thyroxine or triiodothyronine. Endocrinology. 138(6):2559-68.
Fisher JW, Campbell J, Muralidhara S, Bruckner JV, Ferguson D, Mumtaz M, Harmon B, Hedge JM, Crofton KM, Kim H, Almekinder TL. Effect of PCB 126 on hepatic metabolism of thyroxine and perturbations in the hypothalamic-pituitary-thyroid axis in the rat. Toxicol Sci. 2006; 90(1):87-95
Fritsche E, Cline JE, Nguyen NH, Scanlan TS, Abel J. Polychlorinated biphenyls disturb differentiation of normal human neural progenitor cells: clue for involvement of thyroid hormone receptors. Environ Health Perspect. 2005 Jul;113(7):871-6,
Gauger KJ, Kato Y, Haraguchi K, Lehmler HJ, Robertson LW, Bansal R, Zoeller RT. Polychlorinated biphenyls (PCBs) exert thyroid hormone-like effects in the fetal rat brain but do not bind to thyroid hormone receptors. Environ Health Perspect. 2004;112(5):516-23
Grant SG, O'Dell TJ, Karl KA, Stein PL, Soriano P, Kandel ER. Impaired long-term potentiation, spatial learning, and hippocampal development in fyn mutant mice. Science. 1992;258(5090):1903-10
Hassan I, El-Masri H, Kosian PA, Ford J, Degitz SJ, Gilbert ME. Neurodevelopment and Thyroid Hormone Synthesis Inhibition in the Rat: Quantitative Understanding Within the Adverse Outcome Pathway Framework. Toxicol Sci. 2017;160(1):57-73
Henry EC, Bemis JC, Henry O, Kende AS, Gasiewicz TA. A potential endogenous ligand for the aryl hydrocarbon receptor has potent agonist activity in vitro and in vivo. Arch Biochem Biophys. 2006;450(1):67-77
Henry EC, Gasiewicz TA. Changes in thyroid hormones and thyroxine glucuronidation in hamsters compared with rats following treatment with 2,3,7,8-tetrachlorodibenzo-p-dioxin. Toxicol Appl Pharmacol. 1987;89(2):165-74
Kakeyama M, Endo T, Zhang Y, Miyazaki W, Tohyama C. Disruption of paired-associate learning in rat offspring perinatally exposed to dioxins. Arch Toxicol. 2014;88(3):789-98
Kitamura S, Jinno N, Suzuki T, Sugihara K, Ohta S, Kuroki H, Fujimoto N. Thyroid hormone-like and estrogenic activity of hydroxylated PCBs in cell culture. Toxicology. 2005;208(3):377-87
Kohn MC, Sewall CH, Lucier GW, Portier CJ. A mechanistic model of effects of dioxin on thyroid hormones in the rat. Toxicol Appl Pharmacol. 1996;136(1):29-48
Koopman-Esseboom C, Weisglas-Kuperus N, de Ridder MA, Van der Paauw CG, Tuinstra LG, Sauer PJ. Effects of polychlorinated biphenyl/dioxin exposure and feeding type on infants' mental and psychomotor development. Pediatrics. 1996;97(5):700-6
Lee KH, Lee H, Yang CH, Ko JS, Park CH, Woo RS, Kim JY, Sun W, Kim JH, Ho WK, Lee SH. Bidirectional Signaling of Neuregulin-2 Mediates Formation of GABAergicSynapses and Maturation of Glutamatergic Synapses in Newborn Granule Cells ofPostnatal Hippocampus. J Neurosci. 2015;35(50):16479-93
Murk AJ, Legler J, Denison MS, Giesy JP, van de Guchte C, Brouwer A. Chemical-activated luciferase gene expression (CALUX): a novel in vitro bioassay for Ah receptor active compounds in sediments and pore water. Fundam Appl Toxicol. 1996;33(1):149-60
National Toxicology Program. NTP technical report on the toxicology and carcinogenesis studies of 2,3,7,8-tetrachlorodibenzo-p-dioxin (TCDD) (CAS No. 1746-01-6) in female Harlan Sprague-Dawley rats (Gavage Studies). Natl Toxicol Program Tech Rep Ser. 2006; (521):4-232
National Toxicology Program. NTP toxicology and carcinogenesis studies of 3,3',4,4',5-pentachlorobiphenyl (PCB 126) (CAS No. 57465-28-8) in female Harlan Sprague-Dawley rats (Gavage Studies). Natl Toxicol Program Tech Rep Ser. 2006;(520):4-246)
Nishimura N, Yonemoto J, Miyabara Y, Fujii-Kuriyama Y, Tohyama C. Altered thyroxin and retinoid metabolic response to 2,3,7,8-tetrachlorodibenzo-p-dioxin in aryl hydrocarbon receptor-null mice. Arch Toxicol. 2005;79(5):260-7
Nishimura N, Yonemoto J, Miyabara Y, Sato M, Tohyama C. Rat thyroid hyperplasia induced by gestational and lactational exposure to 2,3,7,8-tetrachlorodibenzo-p-dioxin. Endocrinology. 2003;144(5):2075-83
Petrulis JR, Bunce NJ. Competitive inhibition by inducer as a confounding factor in the use of the ethoxyresorufin-O-deethylase (EROD) assay. Toxicol Lett. 1999;105(3):251-60.
Powers BE, Lin TM, Vanka A, Peterson RE, Juraska JM, Schantz SL. Tetrachlorodibenzo-p-dioxin exposure alters radial arm maze performance and hippocampal morphology in female AhR mice. Genes Brain Behav. 2005;4(1):51-9
Quintana FJ. The aryl hydrocarbon receptor: a molecular pathway for the environmental control of the immune response. Immunology. 2013;138(3):183-9
Rice DC. Effect of exposure to 3,3',4,4',5-pentachlorobiphenyl (PCB 126) throughout gestation and lactation on development and spatial delayed alternation performance in rats. Neurotoxicol Teratol. 1999;21(1):59-69
Schantz SL, Bowman RE. Learning in monkeys exposed perinatally to 2,3,7,8-tetrachlorodibenzo-p-dioxin (TCDD). Neurotoxicol Teratol. 1989;11(1):13-9
Seegal, R. F., and Schantz, S. L. (1994). Neurochemical and behavioral sequelae of exposure to dioxins and PCBs. In Dioxins and Health (A. Schecter, Ed.), pp. 409–447. Plenum Press, New York.
Seo BW, Sparks AJ, Medora K, Amin S, Schantz SL. Learning and memory in rats gestationally and lactationally exposed to 2,3,7,8-tetrachlorodibenzo-p-dioxin (TCDD). Neurotoxicol Teratol. 199;21(3):231-9
Sewall CH, Flagler N, Vanden Heuvel JP, Clark GC, Tritscher AM, Maronpot RM, Lucier GW. Alterations in thyroid function in female Sprague-Dawley rats following chronic treatment with 2,3,7,8-tetrachlorodibenzo-p-dioxin. Toxicol Appl Pharmacol. 1995;132(2):237-44
Spilker C, Nullmeier S, Grochowska KM, Schumacher A, Butnaru I, Macharadze T, Gomes GM, Yuanxiang P, Bayraktar G, Rodenstein C, Geiseler C, Kolodziej A, Lopez-Rojas J, Montag D, Angenstein F, Bär J, D'Hanis W, Roskoden T, Mikhaylova M, Budinger E, Ohl FW, Stork O, Zenclussen AC, Karpova A, Schwegler H, Kreutz MR.A Jacob/Nsmf Gene Knockout Results in Hippocampal Dysplasia and Impared BDNF Signaling in Dendritogenesis. PLoS Genet. 2016;12(3):e1005907
Widholm JJ, Seo BW, Strupp BJ, Seegal RF, Schantz SL. Effects of perinatal exposure to 2,3,7,8-tetrachlorodibenzo-p-dioxin on spatial and visual reversal learning in rats. Neurotoxicol Teratol. 2003;25(4):459-71
Zhang HJ, Liu YN, Xian P, Ma J, Sun YW, Chen JS, Chen X, Tang NJ. Maternal exposure to TCDD during gestation advanced sensory-motor development, but induced impairments of spatial learning and memory in adult male rat offspring. Chemosphere. 2018;212:678-686